Pathway: pentose phosphate pathway
Organism: Bacillus cereus (strain ATCC 14579 / DSM 31 / CCUG 7414 / JCM 2152 / NBRC 15305 / NCIMB 9373 / NCTC 2599 / NRRL B-3711)

Class: Carbohydrate degradation

Sub-pathway: D-ribose 5-phosphate from D-ribulose 5-phosphate (non-oxidative stage)
Step 1 of 1: Ribose-5-phosphate isomerase A, gene rpiA (BC_2796), UniProt Q81CG8, EC 5.3.1.6
  aldehydo-D-ribose 5-phosphate = D-ribulose 5-phosphate [RHEA:14657]
  Evidence for the pathway: by sequence model

Sub-pathway: D-glyceraldehyde 3-phosphate and beta-D-fructose 6-phosphate from D-ribose 5-phosphate and D-xylulose 5-phosphate (non-oxidative stage)
Step 2 of 3: Transaldolase 1, gene tal1 (BC_0665), UniProt Q81HW6, EC 2.2.1.2
  D-sedoheptulose 7-phosphate + D-glyceraldehyde 3-phosphate = D-erythrose 4-phosphate + beta-D-fructose 6-phosphate [RHEA:17053]
  Location: Cytoplasm
  Evidence for the pathway: by sequence model
Step 2 of 3: Transaldolase 2, gene tal2 (BC_3371), UniProt Q81B21, EC 2.2.1.2
  D-sedoheptulose 7-phosphate + D-glyceraldehyde 3-phosphate = D-erythrose 4-phosphate + beta-D-fructose 6-phosphate [RHEA:17053]
  Location: Cytoplasm
  Function: Transaldolase involved in the non-oxidative phase in the pentose phosphate pathway. Catalyzes the reversible conversion of sedoheptulose-7-phosphate and D-glyceraldehyde 3-phosphate into erythrose-4-phosphate and beta-D-fructose 6-phosphate. Transaldolase is important for the balance of metabolites in the pentose-phosphate pathway.
  Evidence for the pathway: by sequence model
